Pathway figure: Bidirectional coupling of splicing and ATM signaling in response to transcription-blocking DNA damage
Paper: Bidirectional coupling of splicing and ATM signaling in response to transcription-blocking DNA damage. Maria Tresini, et al. RNA Biol. 2016 Mar;13(3):272-278. PMC4829274, Figure 1
Automatic matches of the figure's words to Homo sapiens gene names (unchecked): CPD, ATM, UTS2

Caption: Model of reciprocal regulation between ATM and the core spliceosome When an elongating RNAPII encounters certain DNA lesions in the transcribed strand (such as UV-induced CPDs), forward translocation is blocked and the polymerase needs to backtrack to allow lesion access by the TC-NER system. RNAPII pausing triggers disassembly of U2/U5/U6 snRNP-containing spliceosomes from the pre-mRNA, as to alleviate steric hindrance and allow for backtracking of RNAPII and damage repair. Negative supercoiling behind RNAPII, in combination with the presence of spliceosome-free, intron-containing pre-mRNA, facilitates R-loop formation which results in non-canonical ATM activation. ATM signals to activate its target DDR pathways and mobilize spliceosomes from RNAPII located distal to the DNA lesion. ATM signaling culminates in wide-spread alternative splicing and gene expression changes. Key steps of the pathway are indicated and are as follows: 1. RNAPII pausing when CPD enters its catalytic site; 2. Spliceosome displacement; 3. R-loop formation and ATM activation; 4. ATM-dependent spliceosome displacement in-trans 5. Activation of ATM-dependent DDR pathways. (U2, U5, U6: Small Nuclear Ribonucleoprotein Complexes; CPD; Cyclobutane Pyrimidine Dimers; RNAPII: RNA Polymerase II; TC-NER: Transcription-Coupled Nucleotide Excision Repair).
